SNARE complex (Snap25, Stx4, Vamp8)
Organism: Rattus norvegicus
Source: CORUM 5.0

Subunits:
- Snap25
- Stx4
- Vamp8